Operon: yjhA to yjhB operon
Species: Bacillus subtilis 168
Database: SubtiWiki

Genes in order:
1. yjhA (BSU_12180): lipoprotein
2. yjhB (BSU_12190): unknown
